One subsystem of Larocque2014 - Metabolic reconstruction of Clostridium difficile pathogenic strain 630 (iMLTC806cdf) (BioModels MODEL1409240004), a genome-scale metabolic model of Clostridioides difficile 630: 5 reactions.

1. ornithine racemase, EC 5.1.1.12
   L-ornithine => D-ornithine  (cytosol)

2. D-ornithine 4,5-aminomutase, EC 5.4.3.5
   D-ornithine => (2R,4S)-2,4-diaminopentanoate  (cytosol)

3. D-threo-2,4-diaminopentanoate:NADP+ oxidoreductase, EC 1.4.1.12
   H2O + NADP+ + (2R,4S)-2,4-diaminopentanoate => H+ + ammonia + NADPH + 2-amino-4-oxopentanoate  (cytosol)

4. 2-amino-4-ketopentanoate thiolase, EC 2.3.1.-
   coenzyme A + 2-amino-4-oxopentanoate => acetyl-CoA + D-alanine  (cytosol)

5. D-threo-2,4-diaminopentanoate:NAD+ oxidoreductase, EC 1.4.1.12
   H2O + NAD+ + (2R,4S)-2,4-diaminopentanoate => NADH + H+ + ammonia + 2-amino-4-oxopentanoate  (cytosol)

Subsystem: D-Arginine and D-ornithine metabolism